Pathway figure: Apoptosis and cell death pathway
Paper: Physical Exercise and Alzheimer’s Disease: Effects on Pathophysiological Molecular Pathways of the Disease. Susana López-Ortiz, et al. Int J Mol Sci. 2021 Mar;22(6):2897. PMC7999827, F4
Automatic matches of the figure's words to Homo sapiens gene names (unchecked): AR, FAS, BID
Automatic matches of the figure's words to Mus musculus gene names (unchecked): nd, Cle, Ar, Fas, ap, Bid

Caption: Apoptosis and cell death pathway. In the intrinsic pathway, the interaction of Aβ plaques with surface receptors of the neuron (step 1) results in ROS generation and expression of caspases and proapoptotic genes. In the extrinsic pathway Aβ produces a stimulus resulting in the activation of caspases. Both pathways produce an increase in mitochondrial permeability (step 2) and provokes the neuronal apoptosis (step 3) and therefore the activation of the self-perpetuating cycle (step 4). Abbreviations: Aβ, amyloid beta; Apaf 1, apoptotic protease-activating factor 1; CD95, cluster of differentiation 95; CytC, cytochrome C; H2O2, hydrogen peroxide; O2−, oxide; ROS, reactive oxygen species; t-Bid, truncated bid protein; TNF, tumor necrosis factor.
